Novel circGFRA1 Promotes Self-Renewal of Female Germline Stem Cells Mediated by m6A Writer METTL14
Novel circGFRα1 Promotes Self-Renewal of Female Germline Stem Cells Mediated by m6A Writer METTL14. Xiaoyong Li, et al. Front Cell Dev Biol. 2021;9:640402. PMC8076159, F6

Proposed model of novel circGFRα1 exports to the cytoplasm mediated by METTL14, and promotes self-renewal of FGSCs. METTL14 alters the m6A modification of circGFRα1 and increases its export to the cytoplasm, while circGFRα1 promotes FGSC self-renewal by acting as a ceRNA that sponges miR-449, leading to enhanced GFRα1 expression and activation of the GDNF signaling pathway, and finally affecting self-renewal of FGSCs.

Automatic matches of the figure's words to Homo sapiens gene names (unchecked): METTL14, GFRAL, GFRA1
